Curated chemical-gene interactions, Comparative Toxicogenomics Database
Organism: Rodentia

The compound results in increased expression of mRNA:
- HTR2A, HTR2C (PMID 21440614)

Compound: Ketanserin (MeSH D007650)
